EC 2.7.1.40: pyruvate kinase (BRENDA) (part 12 of 17)
Reaction: ATP + pyruvate = ADP + phosphoenolpyruvate

Protein in Spinacia oleracea: spinach [Baysdorfer 1984]; studied in [Ambasht 2002]
Reaction and mechanism in Spinacia oleracea: ATP + pyruvate = ADP + phosphoenolpyruvate (mechanism) [Ambasht 2002]
Natural substrates and products in Spinacia oleracea: ADP + phosphoenolpyruvate -> ATP + pyruvate (physiological role) [Ambasht 2002]
Substrates and products in Spinacia oleracea: ADP + phosphoenolpyruvate -> ATP + pyruvate (best nucleoside diphosphate substrate) [Baysdorfer 1984]; CDP + phosphoenolpyruvate -> CTP + pyruvate (less effective than ADP) [Baysdorfer 1984]; GDP + phosphoenolpyruvate -> GTP + pyruvate (less effective than ADP) [Baysdorfer 1984]; UDP + phosphoenolpyruvate -> UTP + pyruvate (less effective than ADP) [Baysdorfer 1984]; ADP + phosphoenolpyruvate -> ATP + pyruvate [Ambasht 2002]
Cofactors in Spinacia oleracea: AMP (activation) [Baysdorfer 1984]; AMP (not at physiological concentrations) [Baysdorfer 1984]
Metals and ions in Spinacia oleracea: K+ [Baysdorfer 1984, Ambasht 2002]; Mg2+ [Baysdorfer 1984]; overview [Ambasht 2002]
Activators (+) in Spinacia oleracea: asparagine (activation) [Baysdorfer 1984]; asparagine (synergistic activation with fructose 1,6-diphosphate of isozyme PK-aerobic, not PK-anoxic) [Baysdorfer 1984]; D-fructose 1,6-diphosphate (not) [Baysdorfer 1984]; D-fructose 2,6-diphosphate (not) [Baysdorfer 1984]
Inhibitors (-) in Spinacia oleracea: 2-oxoglutarate (not) [Baysdorfer 1984]; adenine (weak) [Baysdorfer 1984]; citrate (isozyme PKI, kinetics; not isozyme PKII) [Baysdorfer 1984]; L-glutamate (not isozyme PKI; strong, isozyme PKII, kinetics) [Baysdorfer 1984]; oxalate (kinetics) [Baysdorfer 1984]; tryptophan (weak) [Baysdorfer 1984]
KM in Spinacia oleracea: kinetic parameters [Baysdorfer 1984]; 0.72-0.73 mM for UDP (pH 7.1, 25°C) [Baysdorfer 1984]; 1.1 mM for GDP (pH 7.1, 25°C) [Baysdorfer 1984]; 6.8 mM for CDP (isozyme PKII, pH 7.1, 25°C) [Baysdorfer 1984]; 9 mM for CDP (isozyme PKI, pH 7.1, 25°C) [Baysdorfer 1984]; assay and kinetics overview [Ambasht 2002]
Source tissue in Spinacia oleracea: leaf [Baysdorfer 1984]
Subunits in Spinacia oleracea: overview [Ambasht 2002]
pH range in Spinacia oleracea: 5.5-7.5 (about 80% of maximal activity at pH 5.5 and pH 7.5) [Baysdorfer 1984]
Temperature optimum in Spinacia oleracea: 25 °C (assay at) [Baysdorfer 1984]
Thermal stability in Spinacia oleracea: cold-labile enzyme [Baysdorfer 1984]
Storage in Spinacia oleracea: -20°C, in the absence of substrates, 70% loss of activity within 1 month, phosphoenolpyruvate reduces this loss somewhat, ADP increases it [Baysdorfer 1984]; -80°C, in the absence of substrates, 95% loss of activity within 1 month, phosphoenolpyruvate reduces this loss somewhat, ADP increases it [Baysdorfer 1984]; 4°C, in the absence of substrates, t1/2: 1 month [Baysdorfer 1984]; 8°C, isozyme PKI in the absence of substrates, less than 20% loss of activity within 1 month and isozyme PKII with t1/2 of 5 days, 25% loss within 1 month in the presence of phosphoenolpyruvate or 60% loss of activity in the presence of ADP [Baysdorfer 1984]
Purification in Spinacia oleracea: partial, 2 isoforms, separable by blue-agarose chromatography [Baysdorfer 1984]; overview [Ambasht 2002]

Protein in Brassica napus: PKc, cytosolic form [Smith 2000]; studied in [Ambasht 2002]; PKp, plastidic form [Plaxton 2002]
Reaction and mechanism in Brassica napus: ATP + pyruvate = ADP + phosphoenolpyruvate (mechanism) [Ambasht 2002]
Natural substrates and products in Brassica napus: ADP + phosphoenolpyruvate -> ATP + pyruvate (physiological role) [Ambasht 2002]
Substrates and products in Brassica napus: ADP + phosphoenolpyruvate -> ATP + pyruvate (best nucleoside diphosphate substrate) [Smith 2000]; ADP + phosphoenolpyruvate -> ATP + pyruvate [Ambasht 2002, Plaxton 2002]
Metals and ions in Brassica napus: K+ (apparent Km-value: 0.48 mM) [Smith 2000]; K+ (only together with activating divalent cation) [Smith 2000]; Mg2+ (apparent Km-value: 0,21 mM) [Smith 2000]; Mg2+ (fulfills absolute requirement for divalent cation) [Smith 2000]; absolute requirement for a bivalent and a monovalent cation with Mg2+ and K+ fulfilling this [Smith 2000]; K+ [Ambasht 2002]; overview [Ambasht 2002]
Activators (+) in Brassica napus: L-aspartate (Ka-value 0.31 mM, reverses inhibition by L-glutamate) [Smith 2000]; 6-phosphogluconate (at 1 mM, 200% of activity) [Plaxton 2002]
Inhibitors (-) in Brassica napus: L-glutamate (50% inhibition at 4 mM) [Smith 2000]; oxalate (50% inhibition at 4 mM) [Smith 2000]; quercetin (50% inhibition at 0.1 mM) [Smith 2000]; rutin (50% inhibition at 0.07 mM) [Smith 2000]; 2-oxoglutarate (50% inhibition at 8.3 mM) [Plaxton 2002]; citrate (50% inhibition at 18.4 mM) [Plaxton 2002]; oxalate (50% inhibition at 0.23 mM) [Plaxton 2002]
KM in Brassica napus: hyperbolic saturation kinetics for phosphoenolpyruvate, ADP, Mg2+, K+ [Smith 2000]; 0.075 mM for ADP (pH 6.8, 24°C) [Smith 2000]; 0.12 mM for phosphoenolpyruvate (pH 6.8, 24°C) [Smith 2000]; assay and kinetics overview [Ambasht 2002]; 0.052 mM for phosphoenolpyruvate (24°C, pH 8.0) [Plaxton 2002]; 0.14 mM for ADP (pH 8.0, 24°C) [Plaxton 2002]
Specific activity in Brassica napus: 51 µmol/min/mg (pH 6.8, 24°C) [Smith 2000]
Localisation in Brassica napus: cytosol [Smith 2000]
Subunits in Brassica napus: tetramer (4 * 56000, SDS-PAGE) [Smith 2000]; overview [Ambasht 2002]; hexamer (3 * 58000 + 3 64000, SDS-PAGE) [Plaxton 2002]
Molecular weight in Brassica napus: 56000 Da (4 * 56000, SDS-PAGE) [Smith 2000]; 58000 Da (3 * 58000 + 3 64000, SDS-PAGE) [Plaxton 2002]; 380000 Da (gel filtration) [Plaxton 2002]
pH optimum in Brassica napus: 6.8 (broad) [Smith 2000]; 8 [Plaxton 2002]
Thermal stability in Brassica napus: 65 °C (3 min, stable) [Smith 2000]
Purification in Brassica napus: overview [Ambasht 2002]

Protein in Leishmania mexicana: PYK (Q27686) [Tulloch 2008, Morgan 2010]; studied in [Morgan 2012]
Natural substrates and products in Leishmania mexicana: ATP + pyruvate -> ADP + phosphoenolpyruvate [Morgan 2012]; ATP + pyruvate <=> ADP + phosphoenolpyruvate [Morgan 2010]
Substrates and products in Leishmania mexicana: ADP + phosphoenolpyruvate -> ATP + pyruvate [Tulloch 2008]
Cofactors in Leishmania mexicana: ATP [Morgan 2012, Morgan 2010]; ADP [Morgan 2010]
Metals and ions in Leishmania mexicana: Mg2+ (required) [Morgan 2012, Morgan 2010]; K+ (required) [Morgan 2010]
Activators (+) in Leishmania mexicana: D-fructose 2,6-bisphosphate (wild-type, S0.5 value 0.000082 mM) [Tulloch 2008]
Inhibitors (-) in Leishmania mexicana: 3-(2,5-dimethylphenoxy)-1,2-benzothiazole 1,1-dioxide (a saccharin derivative, potent inhibitor, but a labile compound) [Morgan 2012]; 3-[(2,5-dimethylphenyl)sulfanyl]-1,2-benzothiazole 1,1-dioxide (a stable sulfur derivative of 3-(2,5-dimethylphenoxy)-1,2-benzothiazole 1,1-dioxide) [Morgan 2012]; 4-[(1,1-dioxo-1,2-benzothiazol-3-yl)sulfanyl]benzoic acid (irreversible inhibitor, a saccharin derivative, reacts with an active-site lysine residue (Lys335), forming a covalent bond and sterically hindering the binding of ADP/ATP, covalent inhibitor mechanism, overview. Inhibition of LmPYK by the compound is time-dependent) [Morgan 2012]; the nitrogen analogue N-(2,5-dimethylphenyl)-1,2-benzothiazol-3-amine 1,1-dioxide of 3-(2,5-dimethylphenoxy)-1,2-benzothiazole 1,1-dioxide is not inhibitory [Morgan 2012]
IC50 in Leishmania mexicana: 0.005 mM for 3-[(2,5-dimethylphenyl)sulfanyl]-1,2-benzothiazole 1,1-dioxide (pH 7.2, 25°C) [Morgan 2012]; 0.01 mM for 3-(2,5-dimethylphenoxy)-1,2-benzothiazole 1,1-dioxide (pH 7.2, 25°C) [Morgan 2012]
KM in Leishmania mexicana: S0.5 value of phosphoenolpyruvate is 1.06 mM for wild-type, 1.3 mM for mutant E451W [Tulloch 2008]; 0.214 mM for ADP (wild-type, pH 7.5) [Tulloch 2008]; 0.214 mM for ADP (mutant E451W, pH 7.5) [Tulloch 2008]
Function in Leishmania mexicana: physiological function (PYK plays a central role in a number of proliferative and infectious diseases) [Morgan 2012]; the transition between inactive T-state and active R-state is accompanied by a simple symmetrical 6o rigid body rocking motion of the A- and C-domain cores in each of the four subunits. Eight essential salt bridge locks form across the C-C interface providing tetramer rigidity with a coupled 7fold increase in reaction rate [Morgan 2010]; physiological function (the enzyme uses a rock and lock model allosteric mechanism, intersubunit interactions on the A-A and C-C interfaces strongly influence the allosteric effect whereas mutations affecting the intrasubunit A-C interface are less sensitive, overview. Conformational changes coupled with effector binding correlate with loss of flexibility and increase in thermal stability providing a general mechanism for allosteric control) [Morgan 2010]
Variants in Leishmania mexicana: D315N (3.7% of wild-type activity. S0.5 value for fructose 2,6-bisphosphate 0.001 mM) [Tulloch 2008]; D315S (1.4% of wild-type activity. S0.5 value for fructose 2,6-bisphosphate 0.00161 mM) [Tulloch 2008]; E451W (72% of wild-type activity. S0.5 value for fructose 2,6-bisphosphate 0.000177 mM) [Tulloch 2008]; S314N (69% of wild-type activity. S0.5 value for fructose 2,6-bisphosphate 0.000403 mM) [Tulloch 2008]; S314Q (48% of wild-type activity. S0.5 value for fructose 2,6-bisphosphate 0.000122 mM) [Tulloch 2008]; K335R (site-directed mutagenesis, structure compared to the wild-type, overview) [Morgan 2012]
Subunits in Leishmania mexicana: homotetramer (enzyme structure in complex with ATP, oxalate, and fructose-2,6-bishosphate, overview) [Morgan 2010]
pH optimum in Leishmania mexicana: 7.2 (assay at) [Morgan 2012, Morgan 2010]
Temperature optimum in Leishmania mexicana: 25 °C (assay at) [Morgan 2012]; 37 °C (assay at) [Morgan 2010]
Stability in Leishmania mexicana: binding of frucctose 2,6-bisphophate plays the most important role in stabilizing the LmPYK tetramer in solution [Morgan 2010]
Crystal structure in Leishmania mexicana: crystals grown with ammonium sulfate as precipitant adopt an active-like conformation, with sulfate ions at the active and effector sites. Crystal soaking in sulfate-free buffers induces major conformational changes in the tetramer. The unwinding of the Aalpha6' helix and the inward hinge movement of the B domain are coupled with a significant widening of the tetramer caused by lateral movement of the C-domains [Tulloch 2008]; enzyme complexed with inhibitor 4-[(1,1-dioxo-1,2-benzothiazol-3-yl)sulfanyl]benzoic acid, mxing of 0.0015 ml of 10 mg/ml protein in 20 mM TEA, pH 7.2, 1 mM 1,3,6,8-pyrenetetrasulfonic acid, and 9 mM inhibitor, with 0.0015 ml of well solution containing 12-16% PEG 8000, 20 mM TEA buffer, pH 7.2, 50 mM magnesium chloride, 100 mM potassium chloride, and 10% glycerol, 1-2 days, and equilibration for 14 h over a well solution composed of 14-18% PEG 8,000, 20 mM TEA buffer, pH 7.2, 50 mM magnesium chloride, 100 mM potassium chloride, and 25% glycerol, X-ray diffraction structure determination and analysis at 2.65 A resolution [Morgan 2012]; purified recombinant wild-type and mutant enzymes free and in complex with ligands ATP, oxalate, and fructose 2,6-bisphosphate, hanging drop vapour diffusion method, 0.0015 ml of 15 mg/ml protein in 20 mM TEA, pH 7.2, are mixed with 0.0015 ml of well solution composed of 10-16% PEG 8000, 20 mM TEA, pH 7.2, 50 mM MgCl2, 100 mM KCl, and 10-15% glycerol, 4°C or 17°C, 1week, X-ray diffraction structure determination and analysis [Morgan 2010]
Cloning in Leishmania mexicana: expression of wild-type and mutant enzymes in Escherichia coli strain Rosetta 2 (DE3)pLysS [Morgan 2012]; expression of wild-type and mutant enzymes in Escherichia coli strain BL21(DE3), cloning in Escherichia coli strain XL-1 Blue [Morgan 2010]
Purification in Leishmania mexicana: recombinant wild-type and mutant enzymes from Escherichia coli strain Rosetta 2 (DE3)pLysS [Morgan 2012]; recombinant wild-type and mutant enzymes from Escherichia coli strain Bl21(DE3) [Morgan 2010]
Names used in Leishmania mexicana: PYK [Morgan 2012, Morgan 2010]

Protein in Chlamydomonas reinhardtii: studied in [Wu 1992]
Reaction and mechanism in Chlamydomonas reinhardtii: ATP + pyruvate = ADP + phosphoenolpyruvate (mechanism) [Wu 1992]
Substrates and products in Chlamydomonas reinhardtii: ADP + phosphoenolpyruvate -> ATP + pyruvate (best nucleoside diphosphate substrate) [Wu 1992]; CDP + phosphoenolpyruvate -> CTP + pyruvate (less effective than ADP) [Wu 1992]; CDP + phosphoenolpyruvate -> CTP + pyruvate (reaction at 25% the rate of ADP) [Wu 1992]; GDP + phosphoenolpyruvate -> GTP + pyruvate (less effective than ADP) [Wu 1992]; GDP + phosphoenolpyruvate -> GTP + pyruvate (reaction at 55% the rate of ADP) [Wu 1992]; IDP + phosphoenolpyruvate -> ITP + pyruvate (less effective than ADP) [Wu 1992]; IDP + phosphoenolpyruvate -> ITP + pyruvate (reaction at 53% the rate of ADP) [Wu 1992]; UDP + phosphoenolpyruvate -> UTP + pyruvate (less effective than ADP) [Wu 1992]
Cofactors in Chlamydomonas reinhardtii: AMP (activation) [Wu 1992]
Metals and ions in Chlamydomonas reinhardtii: K+ (activation) [Wu 1992]; K+ (strong) [Wu 1992]; Mg2+ (requirement) [Wu 1992]; Mg2+ (fulfills absolute requirement for divalent cation) [Wu 1992]; Mn2+ (requirement) [Wu 1992]
Activators (+) in Chlamydomonas reinhardtii: D-Ribulose 1,5-diphosphate (activation) [Wu 1992]; dihydroxyacetone phosphate (activation) [Wu 1992]; glyceraldehyde 3-phosphate (activation) [Wu 1992]; ribulose 5-phosphate (activation) [Wu 1992]
Inhibitors (-) in Chlamydomonas reinhardtii: 2,3-diphosphoglycerate [Wu 1992]; ATP [Wu 1992]; citrate [Wu 1992]; isocitrate [Wu 1992]; L-glutamate (dihydroxyacetone phosphate reverses) [Wu 1992]; malate [Wu 1992]; N-ethylmaleimide [Wu 1992]; oxalate [Wu 1992]; Phosphoglycolate [Wu 1992]
KM in Chlamydomonas reinhardtii: 0.15-0.16 mM for phosphoenolpyruvate [Wu 1992]; 0.18 mM for phosphoenolpyruvate (cosubstrate ADP) [Wu 1992]
Source tissue in Chlamydomonas reinhardtii: cell culture [Wu 1992]
Subunits in Chlamydomonas reinhardtii: tetramer (4 * 57000, SDS-PAGE) [Wu 1992]
Molecular weight in Chlamydomonas reinhardtii: 57000 Da (4 * 57000, SDS-PAGE) [Wu 1992]; 224000 Da (native molecular mass) [Wu 1992]
pH optimum in Chlamydomonas reinhardtii: 6.8 [Wu 1992]
Thermal stability in Chlamydomonas reinhardtii: heat-stable enzyme [Wu 1992]
Purification in Chlamydomonas reinhardtii: partial [Wu 1992]

Protein in Mycolicibacterium smegmatis: studied in [Kapoor 1983]
Reaction and mechanism in Mycolicibacterium smegmatis: ATP + pyruvate = ADP + phosphoenolpyruvate (allosteric enzyme: homotropic) [Kapoor 1983]
Substrates and products in Mycolicibacterium smegmatis: ADP + phosphoenolpyruvate -> ATP + pyruvate (best nucleoside diphosphate substrate) [Kapoor 1983]; ADP + phosphoenolpyruvate -> ATP + pyruvate (positive cooperativity for phosphoenolpyruvate) [Kapoor 1983]; CDP + phosphoenolpyruvate -> CTP + pyruvate (less effective than ADP) [Kapoor 1983]; allosteric enzyme: homotropic [Kapoor 1983]
Metals and ions in Mycolicibacterium smegmatis: Ca2+ (not) [Kapoor 1983]; Mg2+ (requirement) [Kapoor 1983]; Mg2+ (kinetics) [Kapoor 1983]; Mn2+ (requirement) [Kapoor 1983]; Mn2+ (can partially replace Mg2+) [Kapoor 1983]; Mn2+ (kinetics) [Kapoor 1983]; monovalent cation (not) [Kapoor 1983]; no activation by Ba2+ [Kapoor 1983]; no activation by Cu2+, Ni2+ [Kapoor 1983]; Zn2+ (not) [Kapoor 1983]
Activators (+) in Mycolicibacterium smegmatis: D-glucose 6-phosphate (activation) [Kapoor 1983]
Inhibitors (-) in Mycolicibacterium smegmatis: ATP (glucose 6-phosphate reverses) [Kapoor 1983]; Ba2+ (in decreasing order of inhibitory efficiency: Ni2+, Zn2+, Cu2+, Ca2+, Ba2+) [Kapoor 1983]; Ca2+ (in decreasing order of inhibitory efficiency: Ni2+, Zn2+, Cu2+, Ca2+, Ba2+) [Kapoor 1983]; Cu2+ (in decreasing order of inhibitory efficiency: Ni2+, Zn2+, Cu2+, Ca2+, Ba2+) [Kapoor 1983]; Ni2+ (in decreasing order of inhibitory efficiency: Ni2+, Zn2+, Cu2+, Ca2+, Ba2+) [Kapoor 1983]; phosphate [Kapoor 1983]; sulfate [Kapoor 1983]; Zn2+ (in decreasing order of inhibitory efficiency: Ni2+, Zn2+, Cu2+, Ca2+, Ba2+) [Kapoor 1983]
KM in Mycolicibacterium smegmatis: kinetic parameters [Kapoor 1983]; 0.04-0.063 mM for phosphoenolpyruvate [Kapoor 1983]
Specific activity in Mycolicibacterium smegmatis: 220 µmol/min/mg [Kapoor 1983]
Source tissue in Mycolicibacterium smegmatis: cell culture [Kapoor 1983]
Subunits in Mycolicibacterium smegmatis: tetramer (4* 57540, SDS-PAGE) [Kapoor 1983]
Molecular weight in Mycolicibacterium smegmatis: 230700 Da (gel filtration) [Kapoor 1983]
pH optimum in Mycolicibacterium smegmatis: 7 [Kapoor 1983]
pH range in Mycolicibacterium smegmatis: 6.8-7.1 [Kapoor 1983]
Temperature optimum in Mycolicibacterium smegmatis: 28 °C (assay at) [Kapoor 1983]
Thermal stability in Mycolicibacterium smegmatis: 30 °C (up to, in 50 mM HEPES-potassium hydroxide buffer, pH 7.5, 0.1 M mercaptoethanol, 20% v/v glycerol, 30 min stable) [Kapoor 1983]; 70 °C (30 min, in 50 mM HEPES-potassium hydroxide buffer, pH 7.5, 0.1 M 2-mercaptoethanol, 20% v/v glycerol, 85% loss of activity) [Kapoor 1983]
Stability in Mycolicibacterium smegmatis: 0.1 M KCl stabilizes enzyme in dilute solutions [Kapoor 1983]
Storage in Mycolicibacterium smegmatis: -20°C, in 50 mM phosphate buffer, pH 7, 100 mM KCl, 2 mM phosphoenolpyruvate, 0.1% 2-mercaptoethanol, 50% v/v glycerol, at least 6 months [Kapoor 1983]

Protein in Bos taurus: studied in [Terlecki 1989, Cardenas 1982]
Natural substrates and products in Bos taurus: ADP + phosphoenolpyruvate -> ATP + pyruvate (allosteric enzyme) [Cardenas 1982]
Substrates and products in Bos taurus: ADP + phosphoenolpyruvate -> ATP + pyruvate [Terlecki 1989]; ADP + phosphoenolpyruvate -> ATP + pyruvate (4 phosphoenolpyruvate-binding sites/enzyme molecule) [Cardenas 1982]; ADP + phosphoenolpyruvate -> ATP + pyruvate (positive cooperativity for phosphoenolpyruvate) [Cardenas 1982]
Cofactors in Bos taurus: ATP (activation) [Terlecki 1989]; ATP (below 4 mM, inhibits above 5 mM) [Terlecki 1989]
Metals and ions in Bos taurus: divalent cation (requirement) [Cardenas 1982]; K+ [Cardenas 1982]; Mg2+ (activation) [Cardenas 1982]; monovalent cation (requirement) [Cardenas 1982]
Activators (+) in Bos taurus: phosphate (activation) [Terlecki 1989]; D-fructose 1,6-diphosphate (activation) [Cardenas 1982]; D-fructose 1,6-diphosphate (not) [Cardenas 1982]
Inhibitors (-) in Bos taurus: ATP (above 6 mM) [Terlecki 1989]; L-phenylalanine (fructose 1,6-diphosphate protects) [Terlecki 1989]
KM in Bos taurus: 0.04-0.063 mM for phosphoenolpyruvate [Terlecki 1989]; 0.2-0.35 mM for ADP [Terlecki 1989]; 0.18 mM for phosphoenolpyruvate (cosubstrate ADP) [Cardenas 1982]; 0.18 mM for phosphoenolpyruvate (L-type isozyme, 25°C, pH 7.0) [Cardenas 1982]; 0.2-0.35 mM for ADP (M-type isozyme, 25°C, pH 7.0) [Cardenas 1982]
Specific activity in Bos taurus: 233 µmol/min/mg (25°C, pH 7.0, M-type isozyme from neck muscle) [Cardenas 1982]
Source tissue in Bos taurus: brain [Terlecki 1989]; liver [Cardenas 1982]
Subunits in Bos taurus: x * 57000, SDS-PAGE [Terlecki 1989]; the isozymes are thought to be homotetramers, but hybrid isozymes result in vivo if a cell synthesizes 2 or more subunits simultaneously and in vitro after denaturation/renaturation of isozymic mixtures [Cardenas 1982]; tetramer (4 * 52000, L-type isozyme) [Cardenas 1982]
Molecular weight in Bos taurus: 57000 Da (x * 57000, SDS-PAGE) [Terlecki 1989]; 52000 Da (4 * 52000, L-type isozyme) [Cardenas 1982]; 215000 Da (L-type isozyme) [Cardenas 1982]; 230000 Da (M-type isozyme) [Cardenas 1982]
pH optimum in Bos taurus: 6.8-7.2 [Terlecki 1989]
Temperature optimum in Bos taurus: 25 °C (assay at) [Terlecki 1989]
pI in Bos taurus: 5.1 (L-type isozyme) [Cardenas 1982]; 8.9 (M-type isozyme) [Cardenas 1982]; 9 (K-type isozyme) [Cardenas 1982]
Purification in Bos taurus: mammalian tissues contain at least 3 distinct and electrophoretically separable kinase isozymes: K-type predominant in fetal tissues, L-type in adult liver and kidney, M-type in brain, skeletal and cardiac muscle [Cardenas 1982]

Protein in Entamoeba histolytica: studied in [Saavedra 2004]; EHI_098420 (C4LXC4) [Kumari 2020]
Natural substrates and products in Entamoeba histolytica: ADP + phosphoenolpyruvate => ATP + pyruvate [Kumari 2020]
Substrates and products in Entamoeba histolytica: ADP + phosphoenolpyruvate -> ATP + pyruvate [Saavedra 2004]; ADP + phosphoenolpyruvate => ATP + pyruvate [Kumari 2020]
Inhibitors (-) in Entamoeba histolytica: ATP [Saavedra 2004]; phosphoenolpyruvate (1-5 mM) [Saavedra 2004]
KM in Entamoeba histolytica: 0.21 mM for phosphoenolpyruvate (26°C) [Saavedra 2004]; 1.05 mM for phosphoenolpyruvate (26°C) [Saavedra 2004]
Function in Entamoeba histolytica: evolution enzyme EhPyk is the shortest Pyk known to date as it contains only two of the three characterized domains when compared to the other homologues, phylogenetic analysis, the enzyme belongs to a distinct branch from the known type I/II Pyks [Kumari 2020]; metabolism the ATP synthesis in the pathogen Entamoeba histolytica is solely dependent on the glycolysis pathway where pyruvate kinase (Pyk) catalyzes the final reaction. This reaction is essentially an irreversible step of the pathway. Pyruvate kinase has been characterized as an enzyme, which is critical for the metabolic flux control of the second half of the Embden-Meyerhof-Parnas pathway. The regulation of Pyk is essential not only for this pathway but also for all other major cellular metabolisms coordinated in the cell Entamoeba histolytica [Kumari 2020]; homology modelling of EhPyk, molecular dynamics simulation study [Kumari 2020]
Source tissue in Entamoeba histolytica: trophozoite [Saavedra 2004]
Subunits in Entamoeba histolytica: homodimer 2 * 36000, recombinant enzyme, SDS-PAGE [Kumari 2020]; More secondary structure determination by circular dichroism spectrometry. Effect of pH on the tertiary structure, overview [Kumari 2020]
Molecular weight in Entamoeba histolytica: 70000 recombinant enzyme, gel filtration [Kumari 2020]
pH optimum in Entamoeba histolytica: 5.5-6.5 [Saavedra 2004]
Temperature optimum in Entamoeba histolytica: 45 °C [Saavedra 2004]; 22 assay at room temperature [Kumari 2020]
Temperature range in Entamoeba histolytica: 35-53 °C (35°C: about 50% of maximal activity, 53°C: about 75% of maximal activity) [Saavedra 2004]
pH stability in Entamoeba histolytica: 4 10 stable at, most stable at pH 7.0, enzyme EhPyk is more stable in the alkaline pH range [Kumari 2020]
Thermal stability in Entamoeba histolytica: 37 °C (15 min, relatively stable up to) [Saavedra 2004]
Cloning in Entamoeba histolytica: gene EHI_098420, phylogenetic analysis, recombinant expression of His-tagged enzyme in Escherichia coli strain BL21(DE3) [Kumari 2020]
Purification in Entamoeba histolytica: recombinant His-tagged enzyme from Escherichia coli strain BL21(DE3) by nickel affinity chromatography, gel filtration, and ultrafiltration, to over 95% purity [Kumari 2020]
Names used in Entamoeba histolytica: EhPK [Saavedra 2004]; EHI_098420 [Kumari 2020]; EhPyk [Kumari 2020]; PYK [Kumari 2020]
KM (mM) in Entamoeba histolytica: Michaelis-Menten kinetics for phosphoenolpyruvate [Kumari 2020]; 0.23 phosphoenolpyruvate pH 7.5, 37°C [Kumari 2020]
Temperature Stability [°C] in Entamoeba histolytica: 20 70 enzyme EhPyk thermal denaturation study at different pH values, overview [Kumari 2020]
kcat (1/s) in Entamoeba histolytica: 9.79 phosphoenolpyruvate pH 7.5, 37°C [Kumari 2020]
pH Optimum in Entamoeba histolytica: 7.5 [Kumari 2020]
pH Range in Entamoeba histolytica: effect of pH on the tertiary structure [Kumari 2020]; 4 10 activity range, inactive below and above, the enzyme exhibits 73% and 29% at pH 7.0 and pH 8.0, respectively, compared to the maximal activity at pH 7.5 [Kumari 2020]
kcat/KM (1/mM/s) in Entamoeba histolytica: 42.57 phosphoenolpyruvate pH 7.5, 37°C [Kumari 2020]

Protein in Saccharolobus solfataricus: pyK (Q97ZD7) [Haferkamp 2011]
Substrates and products in Saccharolobus solfataricus: ADP + phosphoenolpyruvate <=> ATP + pyruvate [Haferkamp 2011]; ATP + pyruvate <=> ADP + phosphoenolpyruvate [Haferkamp 2011]
Inhibitors (-) in Saccharolobus solfataricus: ATP (product inhibition. Inhibition cannot be reversed by presence of phophoenolpyruvate or ADP) [Haferkamp 2011]
IC50 in Saccharolobus solfataricus: 0.8 mM for ATP (65°C, pH not specified in the publication) [Haferkamp 2011]; 0.8 mM for ATP (70°C, pH not specified in the publication) [Haferkamp 2011]; 0.8 mM for ATP (80°C, pH not specified in the publication) [Haferkamp 2011]
KM in Saccharolobus solfataricus: 0.069 mM for ADP (70°C, pH not specified in the publication) [Haferkamp 2011]; 0.093 mM for phosphoenolpyruvate (70°C, pH not specified in the publication) [Haferkamp 2011]; 0.113 mM for ADP (80°C, pH not specified in the publication) [Haferkamp 2011]; 0.115 mM for phosphoenolpyruvate (65°C, pH not specified in the publication) [Haferkamp 2011]; 0.137 mM for ADP (65°C, pH not specified in the publication) [Haferkamp 2011]; 0.164 mM for ADP (50°C, pH not specified in the publication) [Haferkamp 2011]; 0.225 mM for phosphoenolpyruvate (50°C, pH not specified in the publication) [Haferkamp 2011]; 0.26 mM for phosphoenolpyruvate (80°C, pH not specified in the publication) [Haferkamp 2011]
kcat in Saccharolobus solfataricus: 39.67 s-1 for phosphoenolpyruvate (50°C, pH not specified in the publication) [Haferkamp 2011]; 40.06 s-1 for ADP (50°C, pH not specified in the publication) [Haferkamp 2011]; 50.12 s-1 for phosphoenolpyruvate (65°C, pH not specified in the publication) [Haferkamp 2011]; 52.85 s-1 for ADP (65°C, pH not specified in the publication) [Haferkamp 2011]; 58.4 s-1 for phosphoenolpyruvate (70°C, pH not specified in the publication) [Haferkamp 2011]; 58.78 s-1 for ADP (70°C, pH not specified in the publication) [Haferkamp 2011]; 73.04 s-1 for phosphoenolpyruvate (80°C, pH not specified in the publication) [Haferkamp 2011]; 80.29 s-1 for ADP (80°C, pH not specified in the publication) [Haferkamp 2011]
kcat/KM in Saccharolobus solfataricus: 137.3 mM-1 s-1 for phosphoenolpyruvate (50°C, pH not specified in the publication) [Haferkamp 2011]; 244.3 mM-1 s-1 for ADP (50°C, pH not specified in the publication) [Haferkamp 2011]; 280.9 mM-1 s-1 for phosphoenolpyruvate (80°C, pH not specified in the publication) [Haferkamp 2011]; 385.8 mM-1 s-1 for ADP (65°C, pH not specified in the publication) [Haferkamp 2011]; 435.8 mM-1 s-1 for phosphoenolpyruvate (65°C, pH not specified in the publication) [Haferkamp 2011]; 628 mM-1 s-1 for phosphoenolpyruvate (70°C, pH not specified in the publication) [Haferkamp 2011]; 710.5 mM-1 s-1 for ADP (80°C, pH not specified in the publication) [Haferkamp 2011]; 851.9 mM-1 s-1 for ADP (70°C, pH not specified in the publication) [Haferkamp 2011]
Subunits in Saccharolobus solfataricus: x * 50000, SDS-PAGE, x * 49800, calculated [Haferkamp 2011]
Molecular weight in Saccharolobus solfataricus: 49800 Da (x * 50000, SDS-PAGE, x * 49800, calculated) [Haferkamp 2011]; 50000 Da (x * 50000, SDS-PAGE, x * 49800, calculated) [Haferkamp 2011]
Cloning in Saccharolobus solfataricus: expression in Escherichia coli [Haferkamp 2011]
Names used in Saccharolobus solfataricus: SSO0981 [Haferkamp 2011]

Protein in Brassica rapa subsp. oleifera: studied in [Ambasht 2002, Singh 2000]
Reaction and mechanism in Brassica rapa subsp. oleifera: ATP + pyruvate = ADP + phosphoenolpyruvate (mechanism) [Ambasht 2002]; ATP + pyruvate = ADP + phosphoenolpyruvate (compulsory-ordered tri-bi mechanism) [Singh 2000]
Natural substrates and products in Brassica rapa subsp. oleifera: ADP + phosphoenolpyruvate -> ATP + pyruvate (physiological role) [Ambasht 2002]
Substrates and products in Brassica rapa subsp. oleifera: ADP + phosphoenolpyruvate -> ATP + pyruvate [Ambasht 2002]; ADP + phosphoenolpyruvate -> ATP + pyruvate (poor substrates: UDP, GDP) [Singh 2000]; ADP + phosphoenolpyruvate -> ATP + pyruvate (best nucleoside diphosphate substrate) [Singh 2000]
Metals and ions in Brassica rapa subsp. oleifera: K+ [Ambasht 2002]; overview [Ambasht 2002]; K+ (fulfills requirement for monovalent cation) [Singh 2000]; Mg2+ (fulfills absolute requirement for divalent cation) [Singh 2000]; absolute requirement for a bivalent and a monovalent cation with Mg2+ and K+ fulfilling this [Singh 2000]
Activators (+) in Brassica rapa subsp. oleifera: D-fructose 1,6-diphosphate [Singh 2000]; D-glucose 6-phosphate [Singh 2000]; phosphate [Singh 2000]
Inhibitors (-) in Brassica rapa subsp. oleifera: citrate [Singh 2000]; fumarate [Singh 2000]; glutamine [Singh 2000]; isocitrate [Singh 2000]; L-glutamate [Singh 2000]; oxalate [Singh 2000]
KM in Brassica rapa subsp. oleifera: assay and kinetics overview [Ambasht 2002]; 0.1 mM for phosphoenolpyruvate (pH 6.8, 30°C) [Singh 2000]; 0.11 mM for ADP (pH 6.8, 30°C) [Singh 2000]
Localisation in Brassica rapa subsp. oleifera: cytosol [Singh 2000]
Source tissue in Brassica rapa subsp. oleifera: seed [Singh 2000]
Subunits in Brassica rapa subsp. oleifera: overview [Ambasht 2002]; tetramer (x * 55000 + 4-x * 57000, SDS-PAGE) [Singh 2000]
Molecular weight in Brassica rapa subsp. oleifera: 55000 Da (x * 55000 + 4-x * 57000, SDS-PAGE) [Singh 2000]; 57000 Da (x * 55000 + 4-x * 57000, SDS-PAGE) [Singh 2000]; 214000 Da (gel filtration) [Singh 2000]
pH optimum in Brassica rapa subsp. oleifera: 6.8 [Singh 2000]
Purification in Brassica rapa subsp. oleifera: overview [Ambasht 2002]

References:
[Wu 1992] Wu, H.B.; Turpin, D.H. Purification and characteization of pyruvate kinase from the green alga Chlamydomonas reinhardtii (1992), J. Phycol., 28, 472-481.
[Terlecki 1989] Terlecki, G. Purification and properties of pyruvate kinase type M1 from bovine brain (1989), Int. J. Biochem., 21, 1053-1060.
[Cardenas 1982] Cardenas, J.M. Pyruvate kinase from bovine muscle and liver (1982), Methods Enzymol., 90, 140-149.
[Baysdorfer 1984] Baysdorfer, C.; Bassham, J.A. Spinach pyruvate kinase isoforms. Partial purification and regulatory properties (1984), Plant Physiol., 74, 374-379.
[Kapoor 1983] Kapoor, R.; Venkitasubramanian, T.A. Purification and properties of pyruvate kinase from Mycobacterium smegmatis (1983), Arch. Biochem. Biophys., 225, 320-330.
[Smith 2000] Smith, C.R.; Knowles, V.L.; Plaxton, W.C. Purification and characterization of cytosolic pyruvate kinase from Brassica napus (rapeseed) suspension cell cultures: implications for the integration of glycolysis with nitrogen assimilation (2000), Eur. J. Biochem., 267, 4477-4485.
[Ambasht 2002] Ambasht, P.K.; Kayastha, A.M. Plant pyruvate kinase (2002), Biol. Plant., 45, 1-10.
[Singh 2000] Singh, D.K.; Malhotra, S.P.; Singh, R. Purification and characterization of cytosolic pyruvate kinase from developing seeds of Brassica campestris L (2000), Indian J. Biochem. Biophys., 37, 51-58.
[Plaxton 2002] Plaxton, W.C.; Smith, C.R.; Knowles, V.L. Molecular and regulatory properties of leucoplast pyruvate kinase from Brassica napus (rapeseed) suspension cells (2002), Arch. Biochem. Biophys., 400, 54-62.
[Saavedra 2004] Saavedra, E.; Olivos, A.; Encalada, R.; Moreno-Sanchez, R. Entamoeba histolytica: kinetic and molecular evidence of a previously unidentified pyruvate kinase (2004), Exp. Parasitol., 106, 11-21.
[Tulloch 2008] Tulloch, L.B.; Morgan, H.P.; Hannaert, V.; Michels, P.A.; Fothergill-Gilmore, L.A.; Walkinshaw, M.D. Sulphate removal induces a major conformational change in Leishmania mexicana pyruvate kinase in the crystalline state (2008), J. Mol. Biol., 383, 615-626.
[Morgan 2012] Morgan, H.P.; Walsh, M.J.; Blackburn, E.A.; Wear, M.A.; Boxer, M.B.; Shen, M.; Veith, H.; McNae, I.W.; Nowicki, M.W.; Michels, P.A.; Auld, D.S.; Fothergill-Gilmore, L.A.; Walkinshaw, M.D. A new family of covalent inhibitors block nucleotide binding to the active site of pyruvate kinase (2012), Biochem. J., 448, 67-72.
[Morgan 2010] Morgan, H.P.; McNae, I.W.; Nowicki, M.W.; Hannaert, V.; Michels, P.A.; Fothergill-Gilmore, L.A.; Walkinshaw, M.D. Allosteric mechanism of pyruvate kinase from Leishmania mexicana uses a rock and lock model (2010), J. Biol. Chem., 285, 12892-12898.
[Haferkamp 2011] Haferkamp, P. Biochemical studies of enzymes involved in glycolysis of the thermoacidophilic crenarchaeon Sulfolobus solfataricus (2011), PH. D. Thesis Universität Duisburg-Essen, 2011, 0000.
[Kumari 2020] Kumari, P.; Idrees, D.; Rath, P.P.; Vijayan, R.; Gourinath, S. Biochemical and biophysical characterization of the smallest pyruvate kinase from Entamoeba histolytica (2020), Biochim. Biophys. Acta, 1868, 140296 .